AM 251
Mus musculus, Comparative Toxicogenomics Database, MeSH C103505

AM 251 results in increased expression of protein:
- Bcl2, Ccnd2 (PMID 26967640)

AM 251 results in decreased expression of mRNA:
- Creb3l3, Cyp7b1 (PMID 23894352)

AM 251 results in increased phosphorylation of protein:
- Mapk1, Mapk3 (PMID 17596442)

AM 251 results in decreased activity of protein:
- Cnr1 (PMID 17596442)

AM 251 results in increased activity of protein:
- Dld (PMID 26671069)

AM 251 results in decreased susceptibility to protein:
- Tnf (PMID 20626112)

Interactions in context:
- AM 251 inhibits the reaction [[3-cyano-N-(1,3-diphenyl-1H-pyrazol-5-yl)benzamide co-treated with Glutamic Acid] results in increased phosphorylation of AKT1 protein] (PMID 27543109)
- AM 251 inhibits the reaction [[cyclohexyl carbamic acid 3'-carbamoylbiphenyl-3-yl ester co-treated with Glutamic Acid] results in increased phosphorylation of AKT1 protein] (PMID 27543109)
- AM 251 inhibits the reaction [Dietary Fats results in decreased expression of AKT1 protein] (PMID 26847930)
- AM 251 inhibits the reaction [[JZL 184 co-treated with Glutamic Acid] results in increased phosphorylation of AKT1 protein] (PMID 27543109)
- AM 251 inhibits the reaction [Streptozocin results in decreased expression of BCL2 protein] (PMID 26967640)
- AM 251 inhibits the reaction [Morphine results in increased expression of BDNF protein] (PMID 27461790)
- AM 251 inhibits the reaction [Ethanol results in increased expression of BTG2 mRNA] (PMID 28095641)
- AM 251 inhibits the reaction [Streptozocin results in decreased expression of CCND2 protein] (PMID 26967640)
- [AM 251 binds to and results in decreased activity of CNR1 protein] which results in decreased susceptibility to 1-(5-fluoropentyl)-3-(1-naphthoyl)indole (PMID 24211273)
- [AM 251 binds to and results in decreased activity of CNR1 protein] which results in decreased susceptibility to 1-pentyl-3-(1-naphthoyl)indole (PMID 24211273)
- [AM 251 binds to and results in decreased activity of CNR1 protein] which results in decreased susceptibility to 3-(2-hydroxy-4-(1,1-dimethylheptyl)phenyl)-4-(3-hydroxypropyl)cyclohexanol (PMID 21907772, 24211273)
- [AM 251 binds to and results in decreased activity of CNR1 protein] which results in decreased susceptibility to 4-ethylnaphthalen-1-yl-(1-pentylindol-3-yl)methanone (PMID 24211273)
- [AM 251 binds to and results in decreased activity of CNR1 protein] which results in decreased susceptibility to CP 47497 (PMID 21907772, 24211273)
- [AM 251 binds to and results in decreased activity of CNR1 protein] which results in decreased susceptibility to CP 47497 analog (PMID 21907772, 24211273)
- [AM 251 binds to and results in decreased activity of CNR1 protein] which results in decreased susceptibility to HU 211 (PMID 24211273)
- AM 251 inhibits the reaction [Dietary Fats results in increased expression of CNR1 protein] (PMID 26847930)
- AM 251 inhibits the reaction [Ethanol results in increased expression of CNR1 mRNA] (PMID 28095641)
- AM 251 inhibits the reaction [Dietary Fats results in decreased expression of CPT1A mRNA] (PMID 26847930)
- AM 251 inhibits the reaction [Morphine results in increased phosphorylation of CREB1 protein] (PMID 27461790)
- AM 251 inhibits the reaction [Ethanol results in increased cleavage of and results in increased activity of CREB3L3 protein] (PMID 23894352)
- AM 251 inhibits the reaction [Ethanol results in increased expression of CREB3L3 mRNA] (PMID 23894352)
- AM 251 inhibits the reaction [Dietary Fats results in decreased expression of CS mRNA] (PMID 26847930)
- AM 251 inhibits the reaction [Ceruletide results in increased expression of CXCL1 mRNA] (PMID 17484889)
- AM 251 promotes the reaction [iodopravadoline inhibits the reaction [Ceruletide results in increased expression of CXCL1 mRNA]] (PMID 17484889)
- iodopravadoline promotes the reaction [AM 251 inhibits the reaction [Ceruletide results in increased expression of CXCL1 mRNA]] (PMID 17484889)
- AM 251 inhibits the reaction [Ethanol results in increased expression of CYP27A1 mRNA] (PMID 23894352, 28095641)
- AM 251 inhibits the reaction [Ethanol results in increased expression of CYP7A1 mRNA] (PMID 23894352, 28095641)
- AM 251 inhibits the reaction [Ethanol results in increased expression of CYP7B1 mRNA] (PMID 23894352)
- AM 251 inhibits the reaction [Ethanol results in increased expression of CYP8B1 mRNA] (PMID 23894352, 28095641)
- AM 251 promotes the reaction [INS1 protein results in increased activity of DLD protein] (PMID 26671069)
- AM 251 inhibits the reaction [Dietary Fats results in increased expression of FOS protein] (PMID 27071101)
- AM 251 inhibits the reaction [LEP gene mutant form results in increased expression of FOS protein] (PMID 27071101)
- AM 251 inhibits the reaction [Dietary Fats results in decreased phosphorylation of FOXO1 protein] (PMID 26847930)
- AM 251 inhibits the reaction [Dietary Fats results in increased expression of G6PC1 protein] (PMID 26847930)
- AM 251 promotes the reaction [INS1 protein results in increased activity of GSR protein] (PMID 26671069)
- AM 251 inhibits the reaction [Dietary Fats results in increased expression of HCRT protein modified form] (PMID 27071101)
- AM 251 inhibits the reaction [HCRT protein modified form results in increased expression of POMC mRNA] (PMID 27071101)
- AM 251 inhibits the reaction [HCRT protein modified form results in increased expression of POMC protein] (PMID 27071101)
- AM 251 inhibits the reaction [HCRT protein modified form results in increased expression of POMC protein modified form] (PMID 27071101)
- AM 251 inhibits the reaction [HCRT protein modified form results in increased phosphorylation of and results in increased activity of STAT3 protein] (PMID 27071101)
- AM 251 inhibits the reaction [HCRT protein modified form results in increased phosphorylation of MAPK1 protein] (PMID 27071101)
- AM 251 inhibits the reaction [HCRT protein modified form results in increased phosphorylation of MAPK3 protein] (PMID 27071101)
- AM 251 inhibits the reaction [LEP gene mutant form results in increased expression of HCRT protein modified form] (PMID 27071101)
- AM 251 inhibits the reaction [Streptozocin results in decreased expression of INS1 protein] (PMID 26967640)
- AM 251 inhibits the reaction [Dietary Fats results in decreased phosphorylation of IRS2 protein] (PMID 26847930)
- AM 251 inhibits the reaction [LEP gene mutant form results in decreased expression of POMC mRNA] (PMID 27071101)
- AM 251 inhibits the reaction [LEP gene mutant form results in decreased expression of POMC protein] (PMID 27071101)
- AM 251 inhibits the reaction [LEP gene mutant form results in decreased secretion of POMC protein modified form] (PMID 27071101)
- AM 251 inhibits the reaction [[3-cyano-N-(1,3-diphenyl-1H-pyrazol-5-yl)benzamide co-treated with Glutamic Acid] results in increased phosphorylation of MAPK1 protein] (PMID 27543109)
- AM 251 inhibits the reaction [[cyclohexyl carbamic acid 3'-carbamoylbiphenyl-3-yl ester co-treated with Glutamic Acid] results in increased phosphorylation of MAPK1 protein] (PMID 27543109)
- AM 251 inhibits the reaction [[JZL 184 co-treated with Glutamic Acid] results in increased phosphorylation of MAPK1 protein] (PMID 27543109)
- AM 251 inhibits the reaction [Morphine results in increased phosphorylation of MAPK1 protein] (PMID 27461790)
- AM 251 inhibits the reaction [[3-cyano-N-(1,3-diphenyl-1H-pyrazol-5-yl)benzamide co-treated with Glutamic Acid] results in increased phosphorylation of MAPK3 protein] (PMID 27543109)
- AM 251 inhibits the reaction [[cyclohexyl carbamic acid 3'-carbamoylbiphenyl-3-yl ester co-treated with Glutamic Acid] results in increased phosphorylation of MAPK3 protein] (PMID 27543109)
- AM 251 inhibits the reaction [[JZL 184 co-treated with Glutamic Acid] results in increased phosphorylation of MAPK3 protein] (PMID 27543109)
- AM 251 inhibits the reaction [Morphine results in increased phosphorylation of MAPK3 protein] (PMID 27461790)
- AM 251 inhibits the reaction [Dietary Fats results in decreased expression of NRF1 mRNA] (PMID 26847930)
- AM 251 inhibits the reaction [Dietary Fats results in increased expression of PCK1 mRNA] (PMID 26847930)
- AM 251 inhibits the reaction [Dietary Fats results in increased expression of PCK1 protein] (PMID 26847930)
- AM 251 inhibits the reaction [Dietary Fats results in decreased expression of POMC mRNA] (PMID 27071101)
- AM 251 inhibits the reaction [Dietary Fats results in decreased expression of POMC protein] (PMID 27071101)
- AM 251 inhibits the reaction [Dietary Fats results in decreased secretion of POMC protein modified form] (PMID 27071101)
- AM 251 inhibits the reaction [Dietary Fats results in decreased expression of TFAM mRNA] (PMID 26847930)
- AM 251 inhibits the reaction [Ethanol results in increased expression of YY1 mRNA] (PMID 28095641)

Effects on cell and tissue processes:
- AM 251 inhibits the reaction [SCH 442416 results in increased adult locomotory behavior] (PMID 20147543)
- AM 251 inhibits the reaction [1-pentyl-3-(1-naphthoyl)indole results in increased aggressive behavior] (PMID 27527584)
- AM 251 inhibits the reaction [N-(1-adamantyl)-1-pentylindazole-3-carboxamide analog results in increased aggressive behavior] (PMID 27527584)
- AM 251 inhibits the reaction [N-(1-adamantyl)-1-pentylindazole-3-carboxamide results in increased aggressive behavior] (PMID 27527584)
- [AM 251 co-treated with Dietary Fats] affects ATP metabolic process, in Liver (PMID 26847930)
- [[AM 251 co-treated with Dietary Fats] affects ATP metabolic process] which results in increased abundance of Adenosine Triphosphate, in Liver (PMID 26847930)
- AM 251 inhibits the reaction [AB-FUBINACA results in decreased auditory behavior] (PMID 28597570)
- AM 251 inhibits the reaction [N-(adamantan-1-yl)-1-(5-fluoropentyl)-1H-indole-3-carboxamide results in decreased auditory behavior] (PMID 28597570)
- AM 251 inhibits the reaction [delta-8-tetrahydrocannabinol inhibits the reaction [[Silver Nitrate results in increased susceptibility to Capsaicin] which results in increased behavioral response to chemical pain]], in Cornea (PMID 29450258)
- AM 251 inhibits the reaction [Resveratrol inhibits the reaction [Carrageenan results in increased behavioral response to chemical pain]], in Animal Structures, Foot (PMID 30763598)
- AM 251 inhibits the reaction [Dronabinol analog results in decreased behavioral response to formalin induced pain], in Foot (PMID 31891265)
- AM 251 inhibits the reaction [OMDM 169 results in decreased behavioral response to formalin induced pain], in Foot (PMID 19027877)
- AM 251 inhibits the reaction [(3R)-((2,3-dihydro-5-methyl-3-((4-morpholinyl)methyl)pyrrolo-(1,2,3-de)-1,4-benzoxazin-6-yl)(1-naphthalenyl))methanone results in decreased behavioral response to pain], in Body Regions (PMID 31877572)
- AM 251 inhibits the reaction [AB-FUBINACA results in decreased behavioral response to pain], in Tail (PMID 28597570)
- AM 251 inhibits the reaction [Dronabinol results in decreased behavioral response to pain], in Body Regions (PMID 31877572)
- AM 251 inhibits the reaction [N-(1-adamantyl)-1-pentylindazole-3-carboxamide analog results in decreased behavioral response to pain], in Tail (PMID 27527584)
- AM 251 inhibits the reaction [N-(1-adamantyl)-1-pentylindazole-3-carboxamide results in decreased behavioral response to pain], in Tail (PMID 27527584)
- AM 251 inhibits the reaction [N-(adamantan-1-yl)-1-(5-fluoropentyl)-1H-indole-3-carboxamide results in decreased behavioral response to pain], in Tail (PMID 28597570)
- AM 251 inhibits the reaction [XLR-11 results in decreased behavioral response to pain], in Body Regions (PMID 31877572)
- AM 251 inhibits the reaction [Ethanol results in increased bile acid biosynthetic process], in Liver (PMID 28095641)
- AM 251 affects cAMP metabolic process, in Trigeminal Ganglion, Cells, Cultured (PMID 30633953)
- [AM 251 affects cAMP metabolic process] which results in increased abundance of Cyclic AMP, in Trigeminal Ganglion, Cells, Cultured (PMID 30633953)
- AM 251 inhibits the reaction [[anandamide affects cAMP metabolic process] which results in decreased abundance of Cyclic AMP], in Keratinocytes, Cell Line, Tumor (PMID 26513129)
- AM 251 inhibits the reaction [[anandamide affects cAMP metabolic process] which results in decreased abundance of Cyclic AMP], in Trigeminal Ganglion, Cells, Cultured (PMID 30633953)
- AM 251 inhibits the reaction [anandamide inhibits the reaction [[Colforsin affects cAMP metabolic process] which results in increased abundance of Cyclic AMP]], in Trigeminal Ganglion, Cells, Cultured (PMID 30633953)
- AM 251 inhibits the reaction [3-cyano-N-(1,3-diphenyl-1H-pyrazol-5-yl)benzamide inhibits the reaction [Glutamic Acid results in increased cell death]], in Embryo, Mammalian, Corpus Striatum, Neurons, Cells, Cultured (PMID 27543109)
- AM 251 inhibits the reaction [anandamide inhibits the reaction [Glutamic Acid results in increased cell death]], in Embryo, Mammalian, Corpus Striatum, Neurons, Cells, Cultured (PMID 27543109)
- AM 251 inhibits the reaction [arachidonyl-2-chloroethylamide inhibits the reaction [Glutamic Acid results in increased cell death]], in Embryo, Mammalian, Corpus Striatum, Neurons, Cells, Cultured (PMID 27543109)
- AM 251 inhibits the reaction [cyclohexyl carbamic acid 3'-carbamoylbiphenyl-3-yl ester inhibits the reaction [Cocaine results in increased cell death]], in Hippocampus, Cells, Cultured (PMID 25933444)
- AM 251 inhibits the reaction [cyclohexyl carbamic acid 3'-carbamoylbiphenyl-3-yl ester inhibits the reaction [Glutamic Acid results in increased cell death]], in Embryo, Mammalian, Corpus Striatum, Neurons, Cells, Cultured (PMID 27543109)
- AM 251 inhibits the reaction [glyceryl 2-arachidonate inhibits the reaction [Glutamic Acid results in increased cell death]], in Embryo, Mammalian, Corpus Striatum, Neurons, Cells, Cultured (PMID 27543109)
- AM 251 inhibits the reaction [JZL 184 inhibits the reaction [Glutamic Acid results in increased cell death]], in Embryo, Mammalian, Corpus Striatum, Neurons, Cells, Cultured (PMID 27543109)
- AM 251 results in increased cell death, in Embryo, Mammalian, Corpus Striatum, Neurons, Cells, Cultured (PMID 27543109)
- [AM 251 co-treated with Streptozocin] results in decreased cellular metabolic process, in Neurons, Cell Line, Tumor (PMID 30607903)
- AM 251 inhibits the reaction [arachidonyl-2-chloroethylamide inhibits the reaction [Streptozocin results in decreased cellular metabolic process]], in Neurons, Cell Line, Tumor (PMID 30607903)
- [AM 251 binds to and results in decreased activity of CNR1 protein] inhibits the reaction [1-(5-fluoropentyl)-3-(1-naphthoyl)indole affects cellular response to toxic substance], in Prosencephalon, Neurons, Cells, Cultured (PMID 24211273)
- [AM 251 binds to and results in decreased activity of CNR1 protein] inhibits the reaction [1-pentyl-3-(1-naphthoyl)indole affects cellular response to toxic substance], in Prosencephalon, Neurons, Cells, Cultured (PMID 24211273)
- [AM 251 binds to and results in decreased activity of CNR1 protein] inhibits the reaction [3-(2-hydroxy-4-(1,1-dimethylheptyl)phenyl)-4-(3-hydroxypropyl)cyclohexanol affects cellular response to toxic substance], in Prosencephalon, Neurons, Cells, Cultured (PMID 24211273)
- [AM 251 binds to and results in decreased activity of CNR1 protein] inhibits the reaction [4-ethylnaphthalen-1-yl-(1-pentylindol-3-yl)methanone affects cellular response to toxic substance], in Prosencephalon, Neurons, Cells, Cultured (PMID 24211273)
- [AM 251 binds to and results in decreased activity of CNR1 protein] inhibits the reaction [CP 47497 affects cellular response to toxic substance], in Prosencephalon, Neurons, Cells, Cultured (PMID 24211273)
- [AM 251 binds to and results in decreased activity of CNR1 protein] inhibits the reaction [CP 47497 analog affects cellular response to toxic substance], in Prosencephalon, Neurons, Cells, Cultured (PMID 24211273)
- [AM 251 binds to and results in decreased activity of CNR1 protein] inhibits the reaction [HU 211 affects cellular response to toxic substance], in Prosencephalon, Neurons, Cells, Cultured (PMID 24211273)
- AM 251 inhibits the reaction [Morphine results in increased conditioned place preference] (PMID 27461790)
- AM 251 inhibits the reaction [[Morphine results in increased conditioned place preference] which results in increased expression of CNR1 protein], in Nucleus Accumbens (PMID 27461790)
- AM 251 inhibits the reaction [[Morphine results in increased conditioned place preference] which results in increased expression of CNR1 protein], in Hippocampus (PMID 27461790)
- AM 251 inhibits the reaction [1-(5-fluoropentyl)-3-(1-naphthoyl)indole results in decreased evoked excitatory postsynaptic potential], in CA1 Region, Hippocampal (PMID 26732435)
- AM 251 inhibits the reaction [N-(1-adamantyl)-1-pentylindazole-3-carboxamide analog results in decreased eye blink reflex], in Cornea (PMID 27527584)
- AM 251 inhibits the reaction [N-(1-adamantyl)-1-pentylindazole-3-carboxamide results in decreased eye blink reflex], in Cornea (PMID 27527584)
- [AM 251 co-treated with INS1 protein] affects glutathione metabolic process, in Myoblasts, Cell Line (PMID 26671069)
- AM 251 inhibits the reaction [[Dietary Fats affects glutathione metabolic process] which results in decreased abundance of Glutathione], in Liver (PMID 26847930)
- AM 251 inhibits the reaction [(3R)-((2,3-dihydro-5-methyl-3-((4-morpholinyl)methyl)pyrrolo-(1,2,3-de)-1,4-benzoxazin-6-yl)(1-naphthalenyl))methanone results in increased heat dissipation], in Body Regions (PMID 31877572)
- AM 251 inhibits the reaction [AB-FUBINACA results in increased heat dissipation], in Body Regions (PMID 28597570)
- AM 251 inhibits the reaction [Dronabinol results in increased heat dissipation], in Body Regions (PMID 31877572)
- AM 251 inhibits the reaction [N-(1-adamantyl)-1-pentylindazole-3-carboxamide analog results in increased heat dissipation], in Body Regions (PMID 27527584)
- AM 251 inhibits the reaction [N-(1-adamantyl)-1-pentylindazole-3-carboxamide results in increased heat dissipation], in Body Regions (PMID 27527584)
- AM 251 inhibits the reaction [N-(adamantan-1-yl)-1-(5-fluoropentyl)-1H-indole-3-carboxamide results in increased heat dissipation], in Body Regions (PMID 28597570)
- AM 251 inhibits the reaction [XLR-11 results in increased heat dissipation], in Body Regions (PMID 31877572)
- [[(3R)-((2,3-dihydro-5-methyl-3-((4-morpholinyl)methyl)pyrrolo-(1,2,3-de)-1,4-benzoxazin-6-yl)(1-naphthalenyl))methanone results in decreased hippocampal interneuron differentiation] which results in decreased activity of CNR1 protein] which results in decreased susceptibility to AM 251, in Hippocampus (PMID 26976041)
- AM 251 inhibits the reaction [[Dietary Fats affects lipid catabolic process] which results in increased abundance of Malondialdehyde], in Liver (PMID 26847930)
- AM 251 inhibits the reaction [Dronabinol affects locomotion involved in locomotory behavior] (PMID 32209479)
- [iodopravadoline co-treated with AM 251] inhibits the reaction [Dronabinol affects locomotion involved in locomotory behavior] (PMID 32209479)
- AM 251 inhibits the reaction [(3R)-((2,3-dihydro-5-methyl-3-((4-morpholinyl)methyl)pyrrolo-(1,2,3-de)-1,4-benzoxazin-6-yl)(1-naphthalenyl))methanone results in decreased locomotory behavior] (PMID 31877572)
- AM 251 inhibits the reaction [Dronabinol results in decreased locomotory behavior] (PMID 31877572)
- AM 251 inhibits the reaction [XLR-11 results in decreased locomotory behavior] (PMID 31877572)
- AM 251 inhibits the reaction [3,5-dihydroxyphenylglycine results in increased long-term synaptic depression], in Ventral Tegmental Area, GABAergic Neurons (PMID 29038246)
- AM 251 inhibits the reaction [(3R)-((2,3-dihydro-5-methyl-3-((4-morpholinyl)methyl)pyrrolo-(1,2,3-de)-1,4-benzoxazin-6-yl)(1-naphthalenyl))methanone results in increased long-term synaptic depression], in Ventral Tegmental Area, GABAergic Neurons (PMID 29038246)
- AM 251 inhibits the reaction [Dronabinol results in increased long-term synaptic depression], in Ventral Tegmental Area, GABAergic Neurons (PMID 29038246)
- AM 251 inhibits the reaction [1-pentyl-3-(1-naphthoyl)indole promotes the reaction [Ethanol affects motor behavior]] (PMID 33068620)
- AM 251 inhibits the reaction [Dronabinol promotes the reaction [Ethanol affects motor behavior]] (PMID 33068620)
- AM 251 inhibits the reaction [N-(1-(aminocarbonyl)-2-methylpropyl)-1-(cyclohexylmethyl)-1H-indazole-3-carboxamide promotes the reaction [Ethanol affects motor behavior]] (PMID 33068620)
- AM 251 inhibits the reaction [Dietary Fats results in increased necrotic cell death], in Hepatocytes (PMID 26847930)
- AM 251 inhibits the reaction [(3R)-((2,3-dihydro-5-methyl-3-((4-morpholinyl)methyl)pyrrolo-(1,2,3-de)-1,4-benzoxazin-6-yl)(1-naphthalenyl))methanone results in increased negative regulation of cell population proliferation], in Insulin-Secreting Cells, Cell Line, Tumor (PMID 26967640)
- AM 251 inhibits the reaction [1-(5-fluoropentyl)-3-(1-naphthoyl)indole results in increased negative regulation of glutamate secretion, neurotransmission], in CA1 Region, Hippocampal (PMID 26732435)
- AM 251 results in increased negative regulation of long-term synaptic depression, in Somatosensory Cortex, Neurons (PMID 27358460)
- AM 251 inhibits the reaction [delta-8-tetrahydrocannabinol inhibits the reaction [[Silver Nitrate results in increased susceptibility to Capsaicin] which results in increased neutrophil migration]], in Cornea (PMID 29450258)
- AM 251 results in increased positive regulation of inhibitory postsynaptic potential, in CA1 Region, Hippocampal, Pyramidal Cells (PMID 26976041)
- [AM 251 binds to and results in decreased activity of CNR1 protein] inhibits the reaction [1-(5-fluoropentyl)-3-(1-naphthoyl)indole affects positive regulation of neuron death], in Prosencephalon, Neurons, Cells, Cultured (PMID 24211273)
- [AM 251 binds to and results in decreased activity of CNR1 protein] inhibits the reaction [1-pentyl-3-(1-naphthoyl)indole affects positive regulation of neuron death], in Prosencephalon, Neurons, Cells, Cultured (PMID 24211273)
- [AM 251 binds to and results in decreased activity of CNR1 protein] inhibits the reaction [3-(2-hydroxy-4-(1,1-dimethylheptyl)phenyl)-4-(3-hydroxypropyl)cyclohexanol affects positive regulation of neuron death], in Prosencephalon, Neurons, Cells, Cultured (PMID 24211273)
- [AM 251 binds to and results in decreased activity of CNR1 protein] inhibits the reaction [4-ethylnaphthalen-1-yl-(1-pentylindol-3-yl)methanone affects positive regulation of neuron death], in Prosencephalon, Neurons, Cells, Cultured (PMID 24211273)
- [AM 251 binds to and results in decreased activity of CNR1 protein] inhibits the reaction [CP 47497 affects positive regulation of neuron death], in Prosencephalon, Neurons, Cells, Cultured (PMID 24211273)
- [AM 251 binds to and results in decreased activity of CNR1 protein] inhibits the reaction [CP 47497 analog affects positive regulation of neuron death], in Prosencephalon, Neurons, Cells, Cultured (PMID 24211273)
- [AM 251 binds to and results in decreased activity of CNR1 protein] inhibits the reaction [HU 211 affects positive regulation of neuron death], in Prosencephalon, Neurons, Cells, Cultured (PMID 24211273)
- [AM 251 co-treated with JZL 184] inhibits the reaction [3-cyano-N-(1,3-diphenyl-1H-pyrazol-5-yl)benzamide inhibits the reaction [Glutamic Acid results in decreased postsynaptic density protein 95 clustering]], in Embryo, Mammalian, Corpus Striatum, Neurons, Cells, Cultured (PMID 27543109)
- AM 251 inhibits the reaction [3-cyano-N-(1,3-diphenyl-1H-pyrazol-5-yl)benzamide inhibits the reaction [Glutamic Acid results in decreased postsynaptic density protein 95 clustering]], in Embryo, Mammalian, Corpus Striatum, Neurons, Cells, Cultured (PMID 27543109)
- AM 251 inhibits the reaction [1-(5-chloropentyl)-3-(1-naphthoyl)indole results in decreased prepulse inhibition] (PMID 31610187)
- [3-cyano-N-(1,3-diphenyl-1H-pyrazol-5-yl)benzamide co-treated with AM 251 co-treated with Glutamic Acid] results in decreased protein localization to presynaptic membrane, in Embryo, Mammalian, Corpus Striatum, Neurons, Cells, Cultured (PMID 27543109)
- [JZL 184 co-treated with AM 251 co-treated with Glutamic Acid] results in decreased protein localization to presynaptic membrane, in Embryo, Mammalian, Corpus Striatum, Neurons, Cells, Cultured (PMID 27543109)
- [AM 251 co-treated with INS1 protein] results in increased pyruvate dehydrogenase activity, in Myoblasts, Cell Line (PMID 26671069)
- AM 251 inhibits the reaction [AB-FUBINACA results in decreased reflex], in Ear (PMID 28597570)
- AM 251 inhibits the reaction [AB-FUBINACA results in decreased reflex], in Eye (PMID 28597570)
- AM 251 inhibits the reaction [N-(adamantan-1-yl)-1-(5-fluoropentyl)-1H-indole-3-carboxamide results in decreased reflex], in Ear (PMID 28597570)
- AM 251 inhibits the reaction [N-(adamantan-1-yl)-1-(5-fluoropentyl)-1H-indole-3-carboxamide results in decreased reflex], in Eye (PMID 28597570)
- AM 251 inhibits the reaction [Ketamine results in decreased response to heat], in Tail (PMID 30716423)
- AM 251 inhibits the reaction [1-(5-bromopentyl)-3-(1-naphthoyl)indole affects sensory perception of sound] (PMID 31610187)
- AM 251 inhibits the reaction [1-(5-chloropentyl)-3-(1-naphthoyl)indole affects sensory perception of sound] (PMID 31610187)
- AM 251 inhibits the reaction [1-(5-fluoropentyl)-3-(1-naphthoyl)indole affects sensory perception of sound] (PMID 31610187)
- AM 251 inhibits the reaction [N-(1-adamantyl)-1-pentylindazole-3-carboxamide analog results in decreased sensory perception of sound] (PMID 27527584)
- AM 251 inhibits the reaction [N-(1-adamantyl)-1-pentylindazole-3-carboxamide results in decreased sensory perception of sound] (PMID 27527584)
- AM 251 inhibits the reaction [1-(5-bromopentyl)-3-(1-naphthoyl)indole affects sensory perception of touch], in Ear Auricle (PMID 31610187)
- AM 251 inhibits the reaction [1-(5-chloropentyl)-3-(1-naphthoyl)indole affects sensory perception of touch], in Head (PMID 31610187)
- AM 251 inhibits the reaction [1-(5-chloropentyl)-3-(1-naphthoyl)indole affects sensory perception of touch], in Cornea (PMID 31610187)
- AM 251 inhibits the reaction [1-(5-chloropentyl)-3-(1-naphthoyl)indole affects sensory perception of touch], in Ear Auricle (PMID 31610187)
- AM 251 inhibits the reaction [1-(5-fluoropentyl)-3-(1-naphthoyl)indole affects sensory perception of touch], in Head (PMID 31610187)
- AM 251 inhibits the reaction [1-(5-fluoropentyl)-3-(1-naphthoyl)indole affects sensory perception of touch], in Cornea (PMID 31610187)
- AM 251 inhibits the reaction [1-(5-fluoropentyl)-3-(1-naphthoyl)indole affects sensory perception of touch], in Ear Auricle (PMID 31610187)
- AM 251 inhibits the reaction [Dronabinol promotes the reaction [Pentobarbital results in increased sleep]] (PMID 30636988)
- AM 251 inhibits the reaction [Dietary Fats results in decreased superoxide dismutase activity], in Liver (PMID 26847930)
- AM 251 affects the reaction [Amphetamine affects the reaction [PINK1 protein affects the reaction [HU 211 affects transmission of nerve impulse]]], in Brain, Neurons (PMID 26498506)
- AM 251 affects the reaction [HU 211 affects transmission of nerve impulse], in Brain, Neurons (PMID 26498506)
- AM 251 affects transmission of nerve impulse, in Brain, Neurons (PMID 26498506)
- PINK1 protein affects the reaction [AM 251 affects transmission of nerve impulse], in Brain, Neurons (PMID 26498506)
- Sulpiride affects the reaction [AM 251 affects transmission of nerve impulse], in Brain, Neurons (PMID 26498506)
- AM 251 inhibits the reaction [Fenitrothion results in increased triglyceride biosynthetic process], in Plasma (PMID 24361246)
- AM 251 inhibits the reaction [Organophosphonates results in increased triglyceride biosynthetic process], in Plasma (PMID 24361246)
- AM 251 inhibits the reaction [1-(5-bromopentyl)-3-(1-naphthoyl)indole affects visual behavior] (PMID 31610187)
- AM 251 inhibits the reaction [1-(5-chloropentyl)-3-(1-naphthoyl)indole affects visual behavior] (PMID 31610187)
- AM 251 inhibits the reaction [1-(5-fluoropentyl)-3-(1-naphthoyl)indole affects visual behavior] (PMID 31610187)
- AM 251 inhibits the reaction [1-pentyl-3-(1-naphthoyl)indole results in decreased visual behavior] (PMID 27527584)
- AM 251 inhibits the reaction [N-(1-adamantyl)-1-pentylindazole-3-carboxamide analog results in decreased visual behavior] (PMID 27527584)
- AM 251 inhibits the reaction [N-(1-adamantyl)-1-pentylindazole-3-carboxamide results in decreased visual behavior] (PMID 27527584)
- AM 251 affects the reaction [N-(adamantan-1-yl)-1-(5-fluoropentyl)-1H-indole-3-carboxamide results in decreased visual perception] (PMID 28597570)
- AM 251 inhibits the reaction [AB-FUBINACA results in decreased visual perception] (PMID 28597570)
